The Transmembrane Graphene Electron Tunnel (TGET) Family (TC 1.D.254)

Transporter Classification Database family. Class 1: Channels/Pores; subclass 1.D: Non-Ribosomally Synthesized Channels.

The Transmembrane Graphene Electron Tunnel (TGET) Family Transmembrane graphene can function as an electron tunnel to regulate the intracellular redox state (Zhou et al. 2024). Cellular redox homeostasis is essential for maintaining cellular activities, such as DNA synthesis and gene expression. New therapeutic interventions have been developed to modulate the intracellular redox state using artificial transmembrane electron transport. However, current approaches that rely on external electric field polarization can disrupt cellular functions, limiting their in vivo applications. Zhou et al. 2024 found that graphene can spontaneously insert into living cell membranes and serve as an electron tunnel to regulate intracellular reactive oxygen species and NADH based on the spontaneous bipolar electrochemical reaction mechanism. Thus, a wireless and electric-field-free approach to regulating cellular redox states directly is available that offers possibilities for biological applications such as cell process intervention and treatment for neurodegenerative diseases.